Organism: Xanthomonas campestris pv. campestris str. ATCC 33913
Source: RegPrecise 3
Regulator type: Transcription factor
Regulation mode: repressor
Size: 3 genes in 2 operons
Method: comparative genomics reconstruction; positions are relative to the first gene's start codon

Regulated operons:
Operon sut1
  Site: CGTTACAATCGATTGCAAAG at -77 (score 7.1)
  sut1 (XCC3357): Sucrose transport protein SUT1
Operon omp_suc-ams
  Site: CTTTGCAATCGATTGTAACG at -190 (score 7.1)
  omp_suc (XCC3358): Predicted sucrose-specific outer membrane transporter, TonB-dependent
  ams (XCC3359): Amylosucrase

Regulon: SuxR regulon
Biological process: Sucrose utilization
Effector: Sucrose
Regulator family: LacI
Regulator locus tag: XCC3356
Regulog: SuxR - Xanthomonadales
